LtbR - Nocardiaceae
Nocardiaceae, RegPrecise 3

Biological process: Leucine biosynthesis
Regulator family: IclR
Regulator type: Transcription factor
Regulation mode: repressor
Genomes: Rhodococcus sp. RHA1 (3 genes); Rhodococcus erythropolis PR4 (3 genes); Nocardia farcinica IFM 10152 (3 genes); Rhodococcus opacus B4 (3 genes)
Most common sites: TATGCGAGAAAGTGGTATC, GATACCACTTTCTCGCATA, TATGCGAGAAACTGGTATC, GATACCAGTTTCTCGCATA, TATACGAGACGCTAGTATC, GATACTAGCGTCTCGTATA

Regulated gene orthologs, most conserved first:
- ltbR (Leucine and tryptophan biosynthesis transcriptional regulator LtbR, IclR family): 4 of 4 genomes (RHA1_ro06498, RER_24070, nfa42130, ROP_65490)
- leuC (3-isopropylmalate dehydratase large subunit (EC 4.2.1.33)): 4 of 4 genomes (RHA1_ro06499, RER_24080, nfa42120, ROP_65500)
- leuD (3-isopropylmalate dehydratase small subunit (EC 4.2.1.33)): 4 of 4 genomes (RHA1_ro06500, RER_24090, nfa42110, ROP_65510)
